RHEA:22684: 4-amino-L-phenylalanyl-[CmlP-peptidyl-carrier-protein] 3-hydroxylase

Enzyme classification: EC 1.14.99.65, 4-amino-L-phenylalanyl-[CmlP-peptidyl-carrier-protein] 3-hydroxylase
Equation: 4-amino-L-phenylalanyl-[peptidyl-carrier protein] + AH2 + O2 = (2R)-2-(4-aminophenyl)-L-seryl-[peptidyl-carrier protein] + A + H2O
Left side:
- 4-amino-L-phenylalanyl-[peptidyl-carrier protein]: GENERIC:15237; reactive part O-(S-4-amino-L-phenylalanylpantetheine-4'-phosphoryl)serine residue (CHEBI:142855)
- AH2 [hydrogen donor]: CHEBI:17499; formula H2R, charge 0; SMILES [H]*[H]
- O2 [dioxygen]: CHEBI:15379; formula O2, charge 0; SMILES O=O
Right side:
- (2R)-2-(4-aminophenyl)-L-seryl-[peptidyl-carrier protein]: GENERIC:15238; reactive part O-(S-(2R)-2-(4-aminophenyl)-L-serylpantetheine-4'-phosphoryl)serine residue (CHEBI:142857)
- A [hydrogen acceptor]: CHEBI:13193; formula R, charge 0; SMILES *
- H2O [water]: CHEBI:15377; formula H2O, charge 0; SMILES O
Reaction SMILES (left to right): *N[C@@H](COP(=O)([O-])OCC(C)(C)[C@@H](O)C(=O)NCCC(=O)NCCSC(=O)[C@@H]([NH3+])CC1=CC=C(N)C=C1)C(*)=O.[H]*[H].O=O>>*N[C@@H](COP(=O)([O-])OCC(C)(C)[C@@H](O)C(=O)NCCC(=O)NCCSC(=O)[C@@H]([NH3+])[C@H](O)C1=CC=C(N)C=C1)C(*)=O.*.[H]O[H]
Status: approved, chemically balanced.
Cross-references: MetaCyc RXN-20196

Enzymes curated in Swiss-Prot (1 proteins, 1 organisms):
- Streptomyces venezuelae (strain ATCC 10712 / CBS 650.69 / DSM 40230 / JCM 4526 / NBRC 13096 / PD 04745): cmlA, 4-amino-L-phenylalanyl-[CmlP-peptidyl-carrier-protein] 3-hydroxylase (F2RB80; physiological direction left-to-right; experimental; PMID:20713732)

Literature: PMID:20713732, PMID:29552683, PMID:23980641
